3-methoxymethyl-7-(4,4,4-trifluorobutoxy)-3,3a,4,5-tetrahydro-1,3-oxazolo(3,4-a)quinolin-1-one
Rattus norvegicus, Comparative Toxicogenomics Database, MeSH C492672

3-methoxymethyl-7-(4,4,4-trifluorobutoxy)-3,3a,4,5-tetrahydro-1,3-oxazolo(3,4-a)quinolin-1-one results in decreased activity of protein:
- Maoa, Maob (PMID 15178694)
